Biosynthesis of allocyclinone A, allocyclinone B, allocyclinone C, allocyclinone D in Actinoallomurus sp. ID145698

Organism: Actinoallomurus sp. ID145698 (NCBI taxon 1820605)
Biosynthetic class: PKS
Locus: KT996129.1
Annotation: completeness unknown, quality questionable.

Compounds
- allocyclinone A:  C24H14Cl4O8, 571.9400 Da; class Aromatic polyketide; SMILES O=C(C(C=CC1=C2C(OC)=C(Cl)C(C(Cl)(Cl)Cl)=C1)=C2C3=O)C4=C3C(O)=C(C(OC5(OC)C)=O)C5=C4O; bioactivity: antibacterial; structure evidence: NMR [doi:10.1038/ja.2016.62]; database ids npatlas:NPA021547
- allocyclinone B:  C24H17ClO8, 468.0600 Da; class Aromatic polyketide; SMILES O=C(C(C=CC1=C2C(OC)=C(Cl)C(C)=C1)=C2C3=O)C4=C3C(O)=C(C(OC5(OC)C)=O)C5=C4O; structure evidence: NMR [doi:10.1038/ja.2016.62]; database ids npatlas:NPA021548
- allocyclinone C:  C24H16Cl2O8, 502.0200 Da; class Aromatic polyketide; SMILES O=C(C(C=CC1=C2C(OC)=C(Cl)C(CCl)=C1)=C2C3=O)C4=C3C(O)=C(C(OC5(OC)C)=O)C5=C4O; bioactivity: antibacterial; structure evidence: NMR [doi:10.1038/ja.2016.62]; database ids npatlas:NPA021549
- allocyclinone D:  C24H15Cl3O8, 535.9800 Da; class Aromatic polyketide; SMILES O=C(C(C=CC1=C2C(OC)=C(Cl)C(C(Cl)Cl)=C1)=C2C3=O)C4=C3C(O)=C(C(OC5(OC)C)=O)C5=C4O; bioactivity: antibacterial; structure evidence: NMR [doi:10.1038/ja.2016.62]; database ids npatlas:NPA021550

Genes, in cluster order
- NAI698_09155 (AMX23312.1): alpha/beta hydrolase family protein. predicted role: biosynthetic, additional; domains PF00561
- NAI698_09156 (AMX23313.1): transcriptional regulatory protein LuxR. predicted role: regulatory
- NAI698_09157 (AMX23314.1): hypothetical protein
- NAI698_09160 (AMX23315.1): putative DNA-binding protein
- NAI698_09161 (AMX23316.1): putative DNA-binding protein
- NAI698_09162 (AMX23317.1): putative Oxidoreductase. predicted role: biosynthetic, additional
- NAI698_09163 (AMX23318.1): SARP-like transcriptional regulator. predicted role: regulatory
- NAI698_09164 (AMX23319.1): Multifunctional cyclase-dehydratase-3-O-methyl transferase TcmN. predicted role: biosynthetic, additional
- NAI698_09165 (AMX23320.1): hypothetical protein
- NAI698_09166 (AMX23321.1): response regulator protein VraR. predicted role: regulatory
- NAI698_09167 (AMX23322.1): 2-hydroxy-6-oxo-6-phenylhexa-2,4-dienoate hydrolase. predicted role: biosynthetic, additional; domains PF00561, Abhydrolase_6
- NAI698_09168 (AMX23323.1): hemerythrin HHE cation binding domain protein
- NAI698_09169 (AMX23324.1): tetracenomycin polyketide synthesis protein TcmI. predicted role: biosynthetic, additional
- NAI698_09170 (AMX23325.1): putative propionyl-CoA carboxylase beta chain 5. predicted role: biosynthetic, additional
- NAI698_09171 (AMX23326.1): putative cyclase
- NAI698_09172 (AMX23327.1): putative beta-ketoacyl synthase alpha. predicted role: biosynthetic; domain order PKS_KS(Iterative-KS)
- NAI698_09173 (AMX23328.1): putative chain length factor. predicted role: biosynthetic; domain order PKS_KS(Iterative-KS)
- NAI698_09174 (AMX23329.1): putative polyketide cyclase. predicted role: biosynthetic, additional; domain order PP-binding - Polyketide_cyc
- NAI698_09175 (AMX23330.1): hypothetical protein
- NAI698_09176 (AMX23331.1): putative acyl carrier protein. predicted role: biosynthetic, additional; domain order PKS_KR
- NAI698_09177 (AMX23332.1): putative monooxygenase
- NAI698_09178 (AMX23333.1): putative monooxygenase
- NAI698_09179 (AMX23334.1): FAD-dependent urate hydroxylase. predicted role: other
- NAI698_09180 (AMX23335.1): putative hydroxylase
- NAI698_09181 (AMX23336.1): acetyl-/propionyl-coenzyme A carboxylase alpha chain. predicted role: biosynthetic, additional; domains ATP-grasp
- NAI698_09182 (AMX23337.1): transcriptional regulator MarR-like. predicted role: regulatory
- NAI698_09183 (AMX23338.1): multidrug resistance protein stp. predicted role: transport
- NAI698_09184 (AMX23339.1): 3-oxoacyl-acyl-carrier-protein reductase FabG. predicted role: biosynthetic, additional; domain order PKS_KR
- NAI698_09185 (AMX23340.1): O-methyltransferase. predicted role: biosynthetic, additional; domain order oMT
- NAI698_09186 (AMX23341.1): putative halogenase. predicted role: biosynthetic, additional; domains Trp_halogenase
- NAI698_09187 (AMX23342.1): putative ester cyclase. predicted role: biosynthetic, additional; domains PF07366
- NAI698_09188 (AMX23343.1): cupin domain protein
- NAI698_09189 (AMX23344.1): putative ester cyclase. predicted role: biosynthetic, additional; domains PF07366
- NAI698_09190 (AMX23345.1): high-affinity Na(+)/H(+) antiporter NhaS3. predicted role: transport
- NAI698_09191 (AMX23346.1): putative halogenase. predicted role: biosynthetic, additional; domains Trp_halogenase
- NAI698_09192 (AMX23347.1): putative polyketide cyclase. domain order Polyketide_cyc2
- NAI698_09193 (AMX23348.1): putative monooxygenase. predicted role: biosynthetic, additional

References: doi:10.26434/chemrxiv.5346739.v1, doi:10.1038/ja.2016.62